Type: synthetic organic

Targets:
1. Rho associated coiled-coil containing protein kinase 1 [ROCK1] (inhibitor, inhibition; pIC50 8.0; human; PMID 30753868)
2. Rho associated coiled-coil containing protein kinase 2 [ROCK2] (inhibitor, inhibition; pIC50 8.1; human; PMID 30753868)

Ligand: ROCK inhibitor 3